MNXR107922: cephalosporin-C acetylhdrolase

Reaction: deacetylcephalosporin C + H(+) + acetate = cephalosporin C + H2O
Mass and charge balanced.
Compounds:
- deacetylcephalosporin C (MNXM1081; chebi:58366), C14H18N3O7S, charge -1, SMILES [NH3+][C@H](CCCC(=O)N[C@@H]1C(=O)N2C(C(=O)[O-])=C(CO)CS[C@H]12)C(=O)[O-]
- H(+) (MNXM1; mnx:PROTON), H, charge 1, SMILES [H+]
- acetate (MNXM26; chebi:30089), C2H3O2, charge -1, SMILES CC(=O)[O-]
- cephalosporin C (MNXM1321; chebi:57511), C16H20N3O8S, charge -1, SMILES CC(=O)OCC1=C(C(=O)[O-])N2C(=O)[C@@H](NC(=O)CCC[C@@H]([NH3+])C(=O)[O-])[C@H]2SC1
- H2O (WATER; mnx:WATER), H2O, charge 0, SMILES [H]O[H]
EC numbers: 3.1.1.41 (cephalosporin-C deacetylase); 3.5.2.6 (beta-lactamase)

The same reaction in each source database:
- KEGG R03062 (cephalosporin-C acetylhdrolase): Cephalosporin C + H2O <=> Deacetylcephalosporin C + Acetate
- MetaCyc CEPHALOSPORIN-C-DEACETYLASE-RXN: H2O + cephalosporin C => H+ + acetate + deacetylcephalosporin C
- Rhea 22596: cephalosporin C + H2O = deacetylcephalosporin C + acetate + H(+)
- SABIO-RK 2905: H2O + Cephalosporin C = Acetate + Deacetylcephalosporin C
- ModelSEED rxn02196 (Cephalosporin-C acetylhdrolase; R03062; cephalosporin C acetyl-esterase; cephalosporin C acetyl-hydrolase; cephalosporin C acetylase; cephalosporin C acetylesterase; cephalosporin C deacetylase; cephalosporin acetylesterase; cephalosporin-C acetylhydrolase; cephalosporin-C deacetylase): H2O + Cephalosporin C = Acetate + H+ + Deacetylcephalosporin C
